Piperacillin
Homo sapiens, Comparative Toxicogenomics Database, MeSH D010878

Piperacillin results in increased expression of mRNA:
- MIR155, MIR18A, MIR21 (PMID 29644860)

Piperacillin affects the expression of mRNA:
- HLA-DMB, MR1 (PMID 25811541)

Piperacillin results in increased secretion of protein:
- IFNG, IL22 (PMID 29644860)

Piperacillin results in decreased activity of protein:
- CYP2C8 (PMID 26763401)

Interactions in context:
- ABCC4 protein results in increased transport of Piperacillin (PMID 17939016)
- Piperacillin inhibits the reaction [CYP2C8 protein results in decreased methylation of Aminopyrine] (PMID 26763401)

Effects on cell and tissue processes:
- Piperacillin results in increased CD4-positive, alpha-beta T cell cytokine production, in CD4-Positive T-Lymphocytes, Cells, Cultured (PMID 29644860)
- Piperacillin results in increased positive regulation of CD4-positive, alpha-beta T cell proliferation, in CD4-Positive T-Lymphocytes, Cells, Cultured (PMID 29644860)
